A compound

[Properties]
  Formula: C13H16O4
  Exact mass: 236.1049
  Mol weight: 236.26

[Reactions]
  3-Dimethylallyl-4-hydroxyphenylpyruvate + Oxygen <=> this compound + CO2 (R06758, EC 1.13.11.83)
  this compound + Oxygen <=> 3-Dimethylallyl-4-hydroxybenzoate + CO2 + H2O (R06759, EC 1.13.12.23)

[Pathways]
  Novobiocin biosynthesis (map00401)
  Biosynthesis of secondary metabolites (map01110)

This compound is 3-Dimethylallyl-4-hydroxymandelic acid.
KEGG compound C12457
Also called: 3-Dimethylallyl-4-hydroxymandelate; 4-Hydroxy-3-prenylmandelate

[Cross-references]
  PubChem: 582847
  ChEBI: 31112
  NIKKAJI: J2.783.672K
